CPX-21
Saccharomyces cerevisiae S288C, Gene Ontology annotations (SGD)

Regulator gene: S000217803

Activated targets (2):
- S000217801: target of enzyme activator activity, direct assay, during or as part of regulation of catalytic activity, PMID 39913192
- HFM1 (S000003220), DNA helicase: target of enzyme activator activity, direct assay, during or as part of regulation of catalytic activity, PMID 41851108
